Organism: Pseudomonas fluorescens (strain SBW25)

Member: Acyl carrier protein, gene acpP (PFLU_4704), UniProt C3K0N3
  Location: Cytoplasm
  Function: Carrier of the growing fatty acid chain in fatty acid biosynthesis.
  Evidence for the pathway: by sequence model
Member: 3-hydroxydecanoyl-[acyl-carrier-protein] dehydratase, gene fabA (PFLU_1836), UniProt C3K743, EC 4.2.1.59, 5.3.3.14
  a (3R)-hydroxyacyl-[ACP] = a (2E)-enoyl-[ACP] + H2O [RHEA:13097]
  (3R)-hydroxydecanoyl-[ACP] = (2E)-decenoyl-[ACP] + H2O [RHEA:41860]
  (2E)-decenoyl-[ACP] = (3Z)-decenoyl-[ACP] [RHEA:23568]
  Location: Cytoplasm
  Function: Necessary for the introduction of cis unsaturation into fatty acids. Catalyzes the dehydration of (3R)-3-hydroxydecanoyl-ACP to E-(2)-decenoyl-ACP and then its isomerization to Z-(3)-decenoyl-ACP. Can catalyze the dehydratase reaction for beta-hydroxyacyl-ACPs with saturated chain lengths up to 16:0, being most active on intermediate chain length.
  Evidence for the pathway: by sequence model
Member: Enoyl-[acyl-carrier-protein] reductase [NADH], gene fabV (PFLU_1621), UniProt C3K5J5, EC 1.3.1.9
  a 2,3-saturated acyl-[ACP] + NAD(+) = a (2E)-enoyl-[ACP] + NADH + H(+) [RHEA:10240]
  Evidence for the pathway: by sequence model

Pathway: fatty acid biosynthesis (lipid metabolism) in Pseudomonas fluorescens (strain SBW25).
